Reaction: (3R,2'S)-Myxol 2'-alpha-L-fucoside (MNXM6336) = (2'S)-Deoxymyxol 2'-alpha-L-fucoside (MNXM6504)
Not balanced or not checked.
Compounds:
- (3R,2'S)-Myxol 2'-alpha-L-fucoside (MNXM6336; chebi:80194), C46H66O7, charge 0, SMILES CC1=C(/C=C/C(C)=C/C=C/C(C)=C/C=C/C=C(C)/C=C/C=C(C)/C=C/C=C(C)/C=C/[C@H](O[C@@H]2O[C@@H](C)[C@@H](O)[C@@H](O)[C@@H]2O)C(C)(C)O)C(C)(C)C[C@H](O)C1
- (2'S)-Deoxymyxol 2'-alpha-L-fucoside (MNXM6504; chebi:80193), C46H66O6, charge 0, SMILES CC1=C(/C=C/C(C)=C/C=C/C(C)=C/C=C/C=C(C)/C=C/C=C(C)/C=C/C=C(C)/C=C/[C@H](O[C@@H]2O[C@@H](C)[C@@H](O)[C@@H](O)[C@@H]2O)C(C)(C)O)C(C)(C)CCC1

The same reaction in each source database:
- KEGG: (2'S)-Deoxymyxol 2'-alpha-L-fucoside <=> (3R,2'S)-Myxol 2'-alpha-L-fucoside
- ModelSEED: (2'S)-Deoxymyxol 2'-alpha-L-fucoside = (3R,2'S)-Myxol 2'-alpha-L-fucoside

Names: R07556
EC numbers: 1.14.13.-
Source identifiers: KEGG R07556, ModelSEED rxn07387
MetaNetX MNXR111177
